References for The Ceroid-Lipofuscinosis Neuronal Protein-6 (CLN6) Family (TC 9.B.386)

Kousi, M., A.E. Lehesjoki, and S.E. Mole. (2012). Update of the mutation spectrum and clinical correlations of over 360 mutations in eight genes that underlie the neuronal ceroid lipofuscinoses. Hum Mutat 33: 42-63.
Mole, S.E., G. Michaux, S. Codlin, R.B. Wheeler, J.D. Sharp, and D.F. Cutler. (2004). CLN6, which is associated with a lysosomal storage disease, is an endoplasmic reticulum protein. Exp Cell Res 298: 399-406.